A lipid-related gene of Drosophila melanogaster (LIPID MAPS Proteome Database).

Similarity: Belongs to the small GTPase superfamily. Rab family.
GO function: GTP binding (IEA); phosphatidylinositol 3-kinase catalytic subunit binding (IPI)
GO process: cortical actin cytoskeleton organization (IMP); protein transport (IEA); small GTPase mediated signal transduction (IEA)
GO component: early endosome (IDA); recycling endosome (IDA); synapse (IDA)
Domains: P-loop containing nucleoside triphosphate hydrolase; Small GTP-binding protein domain; Small GTPase superfamily; Small GTPase superfamily, Rab type

Together, these records describe Rab21, CG17515 gene product from transcript CG17515-RD (Drosophila melanogaster).